An enzyme

[Reaction]
* D-gluconate + NADP+ = 2-dehydro-D-gluconate + NADPH + H+

[Reactions in KEGG]
* 5-Dehydro-D-gluconate + NADP+ <=> 2,5-Didehydro-D-gluconate + NADPH + H+ (R08879)
* L-Idonate + NADP+ <=> 2-Dehydro-L-idonate + NADPH + H+ (R08880)
* D-Gluconic acid + NADP+ <=> 2-Keto-D-gluconic acid + NADPH + H+ (R01739)

[Substrates]
* D-gluconate; NADP+

[Products]
* 2-dehydro-D-gluconate; NADPH; H+

[Pathways]
* Pentose phosphate pathway (map00030)
* Metabolic pathways (map01100)
* Microbial metabolism in diverse environments (map01120)

The enzyme described above: gluconate 2-dehydrogenase
EC 1.1.1.215
Class: Oxidoreductases > Acting on the CH-OH group of donors > With NAD+ or NADP+ as acceptor
Systematic name: D-gluconate:NADP+ oxidoreductase
Also called: 2-keto-D-gluconate reductase; 2-ketogluconate reductase

[Comment]
* Also acts on L-idonate, D-galactonate and D-xylonate.

[Orthologs]
* glyoxylate/hydroxypyruvate/2-ketogluconate reductase (ghrB, K00090): E. coli ghrB
* 2-ketogluconate reductase (K22229)

[History]
* EC 1.1.1.215 created 1989

[References]
* Adachi O et al. Crystalline 2-ketogluconate reductase from Acetobacter ascendens, the second instance of crystalline enzyme in genus Acetobacter. Agric Biol Chem 42:2057 (1978)
* Chiyonobu T et al. Purification, crystallization and properties of 2-ketogluconate reductase from Acetobacter rancens. Agric Biol Chem 40:175-184 (1976)
